MNXR168534: reaction in the MetaNetX namespace

Reaction: (9Z)-octadecenoate + 1-hexadecanoyl-sn-glycero-3-phosphoglycerol + H(+) = 1-hexadecanoyl-2-(9Z-octadecenoyl)-sn-glycero-3-phosphoglycerol + H2O
Mass and charge balanced.
Compounds:
- (9Z)-octadecenoate (MNXM1364393; chebi:30823), C18H33O2, charge -1, SMILES CCCCCCCC/C=C\CCCCCCCC(=O)[O-]
- 1-hexadecanoyl-sn-glycero-3-phosphoglycerol (MNXM162615; chebi:84475), C22H44O9P, charge -1, SMILES CCCCCCCCCCCCCCCC(=O)OC[C@@H](O)COP(=O)([O-])OCC(O)CO
- H(+) (MNXM1; mnx:PROTON), H, charge 1, SMILES [H+]
- 1-hexadecanoyl-2-(9Z-octadecenoyl)-sn-glycero-3-phosphoglycerol (MNXM739919; chebi:84472), C40H76O10P, charge -1, SMILES CCCCCCCC/C=C\CCCCCCCC(=O)O[C@H](COC(=O)CCCCCCCCCCCCCCC)COP(=O)([O-])OCC(O)CO
- H2O (WATER; mnx:WATER), H2O, charge 0, SMILES [H]O[H]

The same reaction in each source database:
- Rhea 44524: 1-hexadecanoyl-2-(9Z-octadecenoyl)-sn-glycero-3-phosphoglycerol + H2O = 1-hexadecanoyl-sn-glycero-3-phosphoglycerol + (9Z)-octadecenoate + H(+)
